Mesenchymal stem cells
Organism: Homo sapiens
Source: Vesiclepedia, tissue

Members (844):
A2M, ABHD17A, ABI3BP, ACAA2, ACAT2, ACLY, ACSL1, ACTA1, ACTA2, ACTB, ACTG2, ACTN1, ACTN2, ACTN3, ACTN4, ACTR1A, ACTR2, ACTR3, ADAM10, ADAM9, ADAMTS12, ADGRG4, AEBP1, AFM, AGO2, AGRN, AHCY, AHNAK2, AHRR, AHSG, AKR1B1, AKR7A2, ALB, ALCAM, ALDH2, ALDH3A2, ALDH6A1, ALDH7A1, ALDH9A1, ALDOA, ALDOB, ALDOC, ANG, ANGPTL2, ANPEP, ANXA1, ANXA11, ANXA2, ANXA3, ANXA4
ANXA5, ANXA6, ANXA7, AP1S1, APEH, APOA1, APOE, APP, ARF1, ARF4, ARF5, ARHGAP18, ARHGAP23, ARHGDIA, ARHGEF1, ARL6IP5, ARMS2, ARPC3, ARPC4, ARPC5, ASH1L, ASL, ATP1A1, ATP1B3, ATP2B1, ATP2B4, ATP5F1A, ATP5F1B, ATP8B3, ATRN, ATXN1, AXL, BASP1, BDNF, BGN, BHMT2, BICDL2, BPIFA1, BPIFB1, BRMS1, BSG, C1R, C1S, C3, C5orf24, CACNA2D1, CACNA2D4, CALR, CAND1, CAP1
CAPNS1, CAPZA1, CASP14, CAT, CAV1, CAVIN1, CCL2, CCL20, CCL28, CCL7, CCR4, CCR5, CCT5, CCT6A, CD109, CD151, CD248, CD276, CD44, CD47, CD59, CD63, CD81, CD82, CD9, CDC42, CDH13, CDIPT, CDK5R2, CEACAM8, CEMIP2, CERS1, CFAP337, CFAP44, CFB, CFI, CFL1, CFL2, CFTR, CHMP2A, CHST12, CITED1, CLASP2, CLDN1, CLEC11A, CLIC1, CLIC6, CLPX, CLSTN1, CLTA
CLTC, CLTCL1, CLU, CMIP, CNGB1, COL12A1, COL14A1, COL18A1, COL1A1, COL1A2, COL2A1, COL3A1, COL4A1, COL4A2, COL4A3, COL5A1, COL5A2, COL6A1, COL6A2, COL6A3, COL7A1, COMP, COPB1, COPS3, COPS4, COPS8, CPS1, CREG1, CRIPT, CRTAP, CSF1, CSF2, CSF3, CSPG4, CST4, CTBP2, CTDNEP1, CTNNA1, CTNNA2, CTNNB1, CTNND1, CTSG, CXCL16, CXCL2, CXCL8, CYBRD1, DBF4B, DCD, DCHS2, DCLK2
DCN, DCTN1, DECR1, DEFA1B, DIP2B, DIRAS2, DKK1, DKK3, DMBT1, DNASE1L1, DNPEP, DPYS, DPYSL2, DSP, ECM1, EDIL3, EEA1, EEF1A1, EEF1G, EEF2, EFEMP2, EHD1, EHD2, EHD4, EIF4A1, ELAVL1, EMILIN1, ENG, ENO1, ENO2, ENO3, ENTPD4, EPB41L3, EPHA2, EPO, ESM1, ETFB, F2R, F3, F8, FADD, FAH, FAM3B, FAP, FASN, FAT2, FAT4, FBLN1, FBN1, FBN2
FBXW8, FEN1, FGA, FGB, FGF16, FGF18, FGF19, FGFRL1, FGG, FLG2, FLNA, FLNB, FLNC, FLOT1, FLOT2, FLT1, FN1, FREM3, FST, FTL, FUCA2, GALNT5, GANAB, GAPDH, GAPDHS, GARIN1B, GARS1, GAS6, GDF1, GDF11, GDF3, GDF5, GDF9, GDI1, GDI2, GFRA3, GFUS, GLDC, GLUD1, GNA13, GNAI2, GNAL, GNAS, GNAT3, GNB1, GNB2, GNB4, GNG12, GNPDA1, GOT2
GPC1, GPC5, GPI, GREM1, GRM2, GRM3, GRM7, GSN, GSTM1, GSTM2, GSTM5, GSTO1, GSTP1, GTPBP2, GZMA, H2AC4, H2AX, H2AZ2, H2BC1, H2BC13, H2BC21, H4C4, HBB, HBE1, HDAC5, HERC5, HGF, HMGCS2, HNRNPA1, HP, HPR, HPX, HSP90AA1, HSP90AA2P, HSP90AB1, HSP90B1, HSPA1A, HSPA1B, HSPA1L, HSPA5, HSPA6, HSPA7, HSPA8, HSPB1, HSPD1, HSPG2, HTRA1, HYI, ICAM1, ICAM5
IDH3B, IFITM2, IFNG, IFRD1, IFT140, IGF2R, IGFBP3, IGFBP4, IGFBP6, IGFBP7, IGHA1, IGHA2, IGHG1, IGHG2, IGHG3, IGHG4, IGHM, IGHV3-11, IGHV3-7, IGHV4-31, IGKC, IGKV1-5, IGLC1, IGLC2, IGLC3, IGLV1-40, IGLV1-44, IGLV2-11, IGLV3-21, IGLV4-3, IGSF8, IL10, IL11, IL13, IL15RA, IL17B, IL19, IL1RAP, IL1RAPL1, IL1RL2, IL22RA1, IL23A, IL3, IL36G, IL5, IL6ST, IL7, INHBA, INHBB, INSR
IQGAP1, ITGA11, ITGA2, ITGA3, ITGA4, ITGA5, ITGAL, ITGAV, ITGB1, ITGB5, ITIH2, ITIH4, ITPR2, ITPRID1, JCHAIN, JUP, KPNB1, KRT1, KRT10, KRT13, KRT14, KRT15, KRT16, KRT17, KRT18, KRT19, KRT2, KRT27, KRT28, KRT3, KRT4, KRT5, KRT6A, KRT6B, KRT6C, KRT7, KRT72, KRT73, KRT74, KRT76, KRT77, KRT78, KRT79, KRT8, KRT80, KRT84, KRT9, LACRT, LAMA4, LAMB1
LAMC1, LAMP1, LAMP2, LAMTOR1, LAP3, LARGE2, LCN1, LCN1P1, LCN2, LDHA, LDHAL6B, LDHB, LGALS1, LGALS3, LGALS3BP, LGALS8, LGR6, LIF, LMNA, LOXL2, LRP1, LRP6, LRRFIP2, LTBP1, LTBP2, LTF, LYAR, LYZ, MAMDC2, MAP1A, MAP2K6, MAP3K1, MARCKS, MARCKSL1, MAT1A, MBD3, MC1R, MCC, MCM10, MDH1, MDH2, ME1, MECP2, MFAP4, MFGE8, MIF, MMP1, MMP10, MMP2, MMP3
MOS, MPO, MPZL1, MRC2, MSN, MXRA5, MYADM, MYCBPAP, MYH14, MYH9, MYL6B, MYO1C, NBL1, NEFH, NEK10, NIBAN2, NID1, NLRP8, NME1, NME2, NOMO1, NOMO2, NOMO3, NRAS, NRG2, NRP1, NT5E, NUSAP1, OFD1, OPRM1, OSM, OTC, OXNAD1, OXTR, P3H1, P4HB, PAICS, PAN3, PAPPA, PAPPA-AS1, PARP10, PARP16, PARVG, PC, PCOLCE, PDCD6, PDCD6IP, PDGFA, PDGFC, PDGFRB
PDIA3, PEBP1, PFAS, PFKFB3, PFN1, PFN2, PGAM2, PGD, PGK1, PGLYRP2, PIGR, PIMREG, PIP, PKM, PLAU, PLEKHG3, PLOD1, PLOD2, PLOD3, PLP2, PLSCR3, PLTP, PNO1, PODN, POLN, POSTN, POTEI, PPIA, PPIB, PPME1, PPP1CC, PRDM16, PRDX1, PRDX6, PRNP, PRR4, PRSS23, PSMA1, PSMA2, PSMA3, PSMA4, PSMA5, PSMA6, PSMA7, PSMB1, PSMB10, PSMB2, PSMB3, PSMB4, PSMB5
PSMB6, PSMB7, PSMB8, PSMB9, PSMC5, PSMD11, PSMD14, PSMD6, PSMD7, PTGFRN, PTK7, PTPRK, PTTG1IP, PTX3, PXDN, PZP, QPCTL, QSOX1, RAB10, RAB11B, RAB14, RAB15, RAB1A, RAB1B, RAB2A, RAB33B, RAB35, RAB39B, RAB5A, RAB5B, RAB5C, RAB6A, RAB6C, RAB6D, RAB7A, RAB8A, RAB8B, RAC1, RAC2, RAD21, RALA, RAN, RAP1A, RAP1B, RAP2C, RARRES1, RASA1, RASA4, RB1CC1, RCOR2
RDH5, RFTN1, RGN, RHOC, RIDA, RMND5A, RNF123, RNF40, RPL10A, RPL12, RPL15, RPL18, RPL23, RPL29, RPL35A, RPLP0, RPLP0P6, RPS10, RPS16, RPS18, RPS2, RPS24, RPS27A, RPS29, RPS3, RPS4X, RPS5, RPSA, RPSA2, RRAS2, RTN4, RUVBL1, S100A11, S100A13, S100A8, S100P, SAA4, SASS6, SCAMP3, SCGB2A1, SDC1, SDC2, SDC4, SDCBP, SEC14L4, SEMA5A, SEPTIN2, SEPTIN7, SERINC5, SERPINA1
SERPINB3, SERPINE1, SERPINE2, SERPINF1, SFN, SFRP1, SFRP4, SHANK3, SLAIN1, SLC16A1, SLC16A3, SLC1A4, SLC1A5, SLC22A2, SLC25A10, SLC25A13, SLC2A1, SLC2A3, SLC38A2, SLC38A3, SLC39A14, SLC3A2, SLC44A1, SLC44A2, SLC7A10, SLC7A5, SMARCA4, SMC1A, SORT1, SPACA1, SPARC, SPIDR, SPOCK1, SPRY4, SPTAN1, SPTBN1, SPTBN4, SRGN, SRI, SRPX2, ST6GALNAC6, STAT1, STAU1, STAU2, STC1, STC2, STN1, STOM, STOML3, STX12
STX2, SURF4, SVEP1, SYT1, SYT9, SZT2, TAAR2, TAGLN, TALDO1, TAS2R60, TCN1, TENM3, TERF1, TF, TFG, TFRC, TGFB1, TGFB2, TGFBI, TGM2, TGOLN2, THBS1, THBS2, THY1, TIAL1, TIMP1, TIMP2, TIMP3, TKT, TLN1, TMBIM1, TMED10, TMED9, TMEM268, TMEM47, TMEM51, TNC, TNFRSF11B, TNFRSF12A, TNFRSF1A, TNFSF18, TPBG, TPI1, TRAP1, TREM1, TREML2, TRIM40, TRIM41, TSN, TSNAX
TSPAN14, TSPAN4, TSPAN6, TSPAN9, TTLL3, TTN, TTYH3, TUBA1A, TUBA1B, TUBA1C, TUBB, TUBB2A, TUBB3, TUBB4B, TUBB6, UBA52, UBB, UBE2N, UGP2, UNC13B, UNC45A, VAMP3, VANGL1, VASN, VAT1, VCAN, VCL, VCP, VEGFC, VIL1, VIM, VTI1A, VTN, WNT5A, YBX1, YWHAB, YWHAE, YWHAG, YWHAQ, YWHAZ, ZBTB4, ZNF134, ZNF503, ZNF614